Pathway: protoporphyrin-IX biosynthesis
Organism: Erwinia tasmaniensis (strain DSM 17950 / CFBP 7177 / CIP 109463 / NCPPB 4357 / Et1/99)

Class: Porphyrin-containing compound metabolism

Sub-pathway: 5-aminolevulinate from L-glutamyl-tRNA(Glu)
Step 1 of 2: Glutamyl-tRNA reductase, gene hemA (ETA_18800), UniProt B2VEH8, EC 1.2.1.70
  (S)-4-amino-5-oxopentanoate + tRNA(Glu) + NADP(+) = L-glutamyl-tRNA(Glu) + NADPH + H(+) [RHEA:12344]
  Evidence for the pathway: by sequence model
Step 2 of 2: Glutamate-1-semialdehyde 2,1-aminomutase, gene hemL (ETA_08790), UniProt B2VE25, EC 5.4.3.8
  (S)-4-amino-5-oxopentanoate = 5-aminolevulinate [RHEA:14265]
  Cofactors: pyridoxal 5'-phosphate
  Location: Cytoplasm
  Evidence for the pathway: by sequence model

Sub-pathway: coproporphyrinogen-III from 5-aminolevulinate
Step 2 of 4: Porphobilinogen deaminase, gene hemC (ETA_02120), UniProt B2VG55, EC 2.5.1.61
  4 porphobilinogen + H2O = hydroxymethylbilane + 4 NH4(+) [RHEA:13185]
  Cofactors: dipyrromethane
  Function: Tetrapolymerization of the monopyrrole PBG into the hydroxymethylbilane pre-uroporphyrinogen in several discrete steps.
  Evidence for the pathway: by sequence model
Step 4 of 4: Uroporphyrinogen decarboxylase, gene hemE (ETA_01740), UniProt B2VG77, EC 4.1.1.37
  uroporphyrinogen III + 4 H(+) = coproporphyrinogen III + 4 CO2 [RHEA:19865]
  Location: Cytoplasm
  Evidence for the pathway: by sequence model

Sub-pathway: protoporphyrinogen-IX from coproporphyrinogen-III (O2 route)
Step 1 of 1: Oxygen-dependent coproporphyrinogen-III oxidase, gene hemF (ETA_10850), UniProt B2VI13, EC 1.3.3.3
  coproporphyrinogen III + O2 + 2 H(+) = protoporphyrinogen IX + 2 CO2 + 2 H2O [RHEA:18257]
  Cofactors: a divalent metal cation
  Location: Cytoplasm
  Evidence for the pathway: by sequence model
